# pimeloyl-[acyl-carrier protein] synthase
EC 1.14.14.46
Class: Oxidoreductases > Acting on paired donors, with incorporation or reduction of molecular oxygen > With reduced flavin or flavoprotein as one donor, and incorporation of one atom of oxygen into the other donor
Systematic name: acyl-[acyl-carrier protein],reduced-flavodoxin:oxygen oxidoreductase (pimeloyl-[acyl-carrier protein]-forming)
Also called: bioI (gene name); P450BioI; CYP107H1

[Reaction]
a long-chain acyl-[acyl-carrier protein] + 2 reduced flavodoxin + 3 O2 = pimeloyl-[acyl-carrier protein] + an n-alkanal + 2 oxidized flavodoxin + 3 H2O (overall reaction)
(1a) a long-chain acyl-[acyl-carrier protein] + reduced flavodoxin + O2 = a (7S)-7-hydroxy-long-chain-acyl-[acyl-carrier protein] + oxidized flavodoxin + H2O
(1b) a (7S)-7-hydroxy-long-chain-acyl-[acyl-carrier protein] + reduced flavodoxin + O2 = a (7R,8R)-7,8-dihydroxy-long-chain-acyl-[acyl-carrier protein] + oxidized flavodoxin + H2O
(1c) a (7R,8R)-7,8-dihydroxy-long-chain-acyl-[acyl-carrier protein] + reduced flavodoxin + O2 = a 7-oxoheptanoyl-[acyl-carrier protein] + an n-alkanal + oxidized flavodoxin + 2 H2O
(1d) a 7-oxoheptanoyl-[acyl-carrier protein] + oxidized flavodoxin + H2O = a pimeloyl-[acyl-carrier protein] + reduced flavodoxin + H+

[Reactions in KEGG]
Long-chain acyl-[acyl-carrier protein] + 2 Reduced flavodoxin + 3 Oxygen <=> Pimeloyl-[acyl-carrier protein] + n-Alkanal + 2 Oxidized flavodoxin + 3 H2O (R10123)

[Substrates]
long-chain acyl-[acyl-carrier protein]; reduced flavodoxin; O2; (7S)-7-hydroxy-long-chain-acyl-[acyl-carrier protein]; (7R,8R)-7,8-dihydroxy-long-chain-acyl-[acyl-carrier protein]; 7-oxoheptanoyl-[acyl-carrier protein]; oxidized flavodoxin; H2O

[Products]
pimeloyl-[acyl-carrier protein]; n-alkanal; oxidized flavodoxin; H2O; (7S)-7-hydroxy-long-chain-acyl-[acyl-carrier protein]; (7R,8R)-7,8-dihydroxy-long-chain-acyl-[acyl-carrier protein]; 7-oxoheptanoyl-[acyl-carrier protein]; reduced flavodoxin; H+

[Pathways]
Biotin metabolism (map00780)

[Comment]
A cytochrome P-450 (heme-thiolate) protein. The enzyme catalyses an oxidative C-C bond cleavage of long-chain acyl-[acyl-carrier protein]s of various lengths to generate pimeloyl-[acyl-carrier protein], an intermediate in the biosynthesis of biotin. The preferred substrate of the enzyme from the bacterium Bacillus subtilis is palmitoyl-[acyl-carrier protein] which then gives heptanal as the alkanal. The mechanism is similar to EC 1.14.15.6, cholesterol monooxygenase (side-chain-cleaving), followed by a hydroxylation step, which may occur spontaneously [2].

[Orthologs]
pimeloyl-[acyl-carrier protein] synthase (bioI, CYP107H, K16593)

[History]
EC 1.14.14.46 created 2013 as EC 1.14.15.12, transferred 2017 to EC 1.14.14.46

[References]
Stok JE and De Voss J. Expression, purification, and characterization of BioI: a carbon-carbon bond cleaving cytochrome P450 involved in biotin biosynthesis in Bacillus subtilis. Arch Biochem Biophys 384:351-60 (2000) PMID:11368323
Cryle MJ and De Voss JJ. Carbon-carbon bond cleavage by cytochrome p450(BioI)(CYP107H1). Chem Commun (Camb) 86-7 (2004) PMID:14737344
Cryle MJ and Schlichting I. Structural insights from a P450 Carrier Protein complex reveal how specificity is achieved in the P450(BioI) ACP complex. Proc Natl Acad Sci U S A 105:15696-701 (2008) PMID:18838690
Cryle MJ. Selectivity in a barren landscape: the P450(BioI)-ACP complex. Biochem Soc Trans 38:934-9 (2010) PMID:20658980
